Gas6 (MGI:MGI:95660)
Organism: Mus musculus
Type: Gene Ontology causal activity model

Annotated activities:
- Gas6 acts causally upstream of or within macrophage cytokine production (occurs in macrophage) [PMID 18188450]
- Gas6 acts causally upstream of or within positive regulation of fibroblast proliferation [GO_REF:0000008]
- Gas6 acts causally upstream of or within negative regulation of apoptotic process [PMID 15184064, PMID 18188450, PMID 9395235]
- Gas6 acts causally upstream of or within apoptotic cell clearance [PMID 18159085]
- Gas6 acts causally upstream of or within cellular response to growth factor stimulus [PMID 8336730]
- Gas6 acts causally upstream of or within positive regulation of ERK1 and ERK2 cascade [GO_REF:0000008]
- Gas6 acts causally upstream of or within enzyme-linked receptor protein signaling pathway [PMID 9395235]
- Gas6 acts causally upstream of or within positive regulation of phosphatidylinositol 3-kinase/protein kinase B signal transduction (occurs in platelet) [PMID 15650770]
- Gas6 acts causally upstream of or within cell-substrate adhesion [PMID 18188450]
- Gas6 acts causally upstream of or within cellular response to growth factor stimulus (occurs in erythroblast) [PMID 18188450]
- Gas6 acts causally upstream of or within neuron migration [PMID 18787040]
- Gas6 acts causally upstream of or within positive regulation of phosphatidylinositol 3-kinase/protein kinase B signal transduction (occurs in erythroblast) [PMID 18188450]
- Gas6 acts causally upstream of or within cellular response to starvation [PMID 8336730]
- Gas6 acts causally upstream of or within blood coagulation [PMID 15184064]
- Gas6 has receptor ligand activity [GO_REF:0000008]
- Gas6 has receptor ligand activity; input Axl [PMID 9395235]
Other statements:
- Gas6 (located in extracellular region (part of erythroblast)) [PMID 18188450]
- Gas6 (located in extracellular region) [PMID 8336730]